Caption: Model for Gq-Rho-ERK signaling. Gq directly activates Trio and Rho (solid arrow) (). The core ERK cascade acts either downstream of Rho or in parallel (dashed arrows) to modulate locomotion behavior. ERK activation occurs independently of the extracellular growth factor LIN-3, its receptor LET-23, or Ras/LET-60. It is possible that Raf/LIN-45 is activated by a Ras family member other than the canonical worm Ras/LET-60. Our model suggests that Gq-Rho signaling regulates the worm waveform by acting cell autonomously in head acetylcholine neurons in an ERK-dependent pathway. By contrast, we propose that Gq-Rho signaling regulates synaptic transmission at the neuromuscular junction by acting in an ERK-independent pathway, possibly in the ventral cord motorneurons themselves.
Paper: Modulation of Gq-Rho Signaling by the ERK MAPK Pathway Controls Locomotion in Caenorhabditis elegans. Brantley Coleman, et al. Genetics. 2018 Jun;209(2):523-535. PMC5972424, F6
Pathway figure: Gq-Rho-ERK signaling
